SPINK8 (Homo sapiens): relations recorded in Comparative Toxicogenomics Database

SPINK8 is affected by benzo[a]pyrene [PMID 27901495]; valproic acid [PMID 29154799].